Galr2 (MGI:MGI:1337018)
GO-CAM causal activity model. Organism: Mus musculus.

Annotated activities:
- Galr2 acts causally upstream of or within neuron projection development (occurs in sensory neuron; occurs in dorsal root ganglion) [PMID 12533601]
Other statements:
- Galr2 (located in cilium) [PMID 28154160]